The Synaptosomal Vesicle Fusion Pore (SVF-Pore) Family (TC 1.F.1)
============================================================

Transporter Classification Database family. Class 1: Channels/Pores; subclass 1.F: Vesicle Fusion Pores. Superfamily: AAA-ATPase Superfamily.

Many substances (neurotransmitters, proteins, complex carbohydrates, small molecules such as ATP) in eukaryotes are sequestered in vesicles which then fuse with the plasma membrane releasing to the extracellular medium the intravesicular contents. The vesicles can then either reform or remain associated with the plasma membrane. In the latter case, the lipids flow from the vesicle into the plasma membrane. SNARE (Soluble NSF Attachment protein Receptor) transmembrane domains catalyze lipid flipping as well as membrane fusion. Langer and Langosch (2011) have shown that lipid flippase activity is not essential for membrane fusion. In fact, Zhou et al. (2013) provided evidence that the transmembrane domains of SNARES are not required for membrane fusion. This suggests that these proteins function as power engines to bring the membranes together (Rizo and Xu 2013). The SNARE complex in mammalian neurosecretory cells is composed of the proteins synaptobrevin 2 (also called VAMP2), syntaxin, and SNAP-25 (plays a key role in vesicle fusion. At least in neurosecretory cells, fusion pore formation may be directly accomplished by conformational changes in the SNARE complex via movement of the transmembrane domains (Fang and Lindau 2014). The fusion pore may be a hybrid structure composed of both lipids and proteins (Bao et al. 2015). Fusion pores have been reviewed (Sharma and Lindau 2018), and some of these proteins contain intrinsically disordered regions (Aneskievich et al. 2021).

.Fusion has been shown to initiate by formation of a pore complex of various pore sizes (He et al., 2006). Fusion of a vesicle with the cell membrane opens a pore that releases neurotransmitters to the extracellular space. The pore can either dilate fully so that the vesicle collapses completely, or close rapidly to generate 'kiss-and-run' (reversible) fusion. The size of the pore determines the release rate. At synapses, the size of the fusion pore may vary. By recording fusion pore kinetics during single vesicle fusion, He et al. (2006) found both full collapse and 'kiss-and-run' fusion at calyx-type synapses. For full collapse, the initial fusion pore conductance (Gp) is usually >375 pS and increases rapidly at ≥299 pS ms–1. 'Kiss-and-run' fusion is seen as a brief capacitance flicker (<2 s) with Gp >288 pS for most flickers, but within 15-288 pS for the remaining flickers. Large Gp (>288 pS) might discharge transmitter rapidly and thereby cause rapid synaptic currents, whereas small Gp might generate slow and small synaptic currents. Thus, 'kiss-and-run' fusion occurs at synapses and can generate rapid postsynaptic currents. The results of He et al. (2006) suggest that various fusion pore sizes help to control the kinetics and amplitude of synaptic currents. SNARE assembly and disassembly have also been studied by Jena (2008).

The crystal structure at 2.4 Å resolution for the SNARE ([soluble N-ethyl-maleimide-sensitive fusion (NSF) protein] attachment protein receptor) complex involved in synaptic exocytosis has been reported (Sutton et al., 1998). Additionally, lipid-bound synaptobrevin has been solved by NMR (Ellena et al., 2009). The core fusion complex contains syntaxin-1A, synaptobrevin-II (= VAMPII) and SNAP25B. The structure reveals a highly twisted, parallel 4-helix bundle with leucine zipper-like layers at the center of the synaptic fusion complex. Within these layers is an ionic layer of an arg and 3 gln residues from each of the four α-helices. These residues are highly conserved in the SNARE family. The regions flanking the leucine zipper-like layers contain a hydrophobic core. The surface of the synaptic fusion complex possesses distinct hydrophilic, hydrophobic and charged regions important for fusion (Ernest and Brunger, 2003; Sutton et al., 1998).

Proteins known to be associated with SNARE complexes, conserved from yeast to humans, include: (1) syntaxin-1A (STX1A), (2) synaptobrevin I (VAMPI), (3) synaptobrevin-II (VAMPII), (4) SNAP25B (cytoplasmic membrane protein), (5) SNAP23, (6) syntaxin 4A (STX4A), (7) VAMP8, (8) snapin, and (9) NSF (N-ethyl maleimide-sensitive fusion) protein. Fusion-competent SNARE complexes may consist of 3 Q-SNAREs and 1 R-SNARE (Fasshauser et al., 1998). Synaptotagmin IV modulates vesicle size and fusion pores in PC12 cells (Zhang et al., 2010). Williams et al. (2009) have proposed a model in which the positively charged VAMP and syntaxin juxtamembrane regions facilitate fusion by bridging the negatively charged vesicle and plasma membrane leaflets. There are many isoforms of the synaptobrevins.

During exocytosis, the fusion pore expands to allow release of neurotransmitters and hormones to the extracellular space. Many proteins have been implicated in vesicle fusion. Myosin II has been shown to participate in the transport of vesicles, and in the final phases of exocytosis, it affects the kinetics of catecholamine release in adrenal chromaffin cells. The fusion pore is controlled by myosin II which acts as a molecular motor, acting on fusion pore expansion by hindering its dilation when it lacks the phosphorylation sites (Neco et al., 2008). Fang et al., 2008 have proposed that SNARE/lipid complexes form proteolipid fusion pores and that SNAP-25, together with several other proteins, controls fusion pore opening and conductance. Fusion pore flux directly contributes to miniature excitatory postsynaptic current (mEPSC) rise-time, and variations in fusion pores account for differences among neuron responses (Jackson et al. 2024).

Stein et al., (2009) reported the X-ray structure of the neuronal SNARE complex, consisting of rat syntaxin 1A, SNAP-25 and synaptobrevin 2, with the carboxy-terminal linkers and transmembrane regions at 3.4 A resolution (Stein et al., 2009). The structure shows that assembly proceeds beyond the already known core SNARE complex, resulting in a continuous helical bundle that is further stabilized by side-chain interactions in the linker region. The results suggest that the final phase of SNARE assembly is directly coupled to membrane merger with helical extension of the neuronal SNARE complex into the membrane (Stein et al., 2009).

In chromaffin cells, Ca2+ binding to synaptotagmin-1 and -7 triggers exocytosis by promoting fusion pore opening and fusion pore expansion. Synaptotagmins contain two C2 domains that both bind Ca2+ and contribute to exocytosis. Segovia et al. (2010) used patch amperometry measurements in WT and synaptotagmin-7-mutant chromaffin cells to analyze the role of Ca2+ binding to the two synaptotagmin-7 C2 domains in exocytosis. They showed that Ca2+ binding to the C2A domain suffices to trigger fusion pore opening, but that the resulting fusion pores are unstable and collapse, causing a dramatic increase in kiss-and-run fusion events. Thus, synaptotagmin-7 controls fusion pore dynamics during exocytosis via a push-and-pull mechanism in which Ca2+ binding to both C2 domains promotes fusion pore opening, but the C2B domain is selectively essential for continuous expansion of an otherwise unstable fusion pore.

Synaptotagmin-1 (syt1) is a vesicle-localized transmembrane protein with two cytoplasmic C2 domains, C2A and C2B thatis the major Ca2+ sensor for fast neurotransmitter release. The C2A and the C2B domains each bind Ca2+, which enables them to interact with membranes, causing membrane fusion. Ca2+ -dependent and -independent interactions between syt1 with SNAREs have been demonstrated. Between the tandem Ca2+-binding C2 domains (C2AB) and the single transmembrane α-helix is a highly charged 60-residue- long linker. Lai et al. 2013 found that the linker region of Syt1 is essential for its two signature functions: Ca2+-independent vesicle docking and Ca2+-dependent fusion pore opening. The linker contains the basic amino acid-rich N-terminal region and the acidic amino acid-rich C-terminal region. When the charge segregation was disrupted, fusion pore opening was slowed, whereas docking was unchanged. Intramolecular disulfide cross- linking between N- and C-terminal regions of the linker or deletion of 40 residues from the linker reduced docking while enhancing pore opening. The results suggest that the electrostatically bipartite linker region may facilitate pore opening.

The fusion of two membranes is believed to occur through a hemifusion intermediate. Ca2+ binding by syt1 is mediated by a series of conserved aspartate residues that line pockets on one end of each of the C2A and C2B domains. Martens et al. (2007) used a syt1 construct lacking the transmembrane domain but having the double C2 domain module (C2AB). Ca2+ binding allowed the C2A and C2B domains to interact with negatively charged phospholipids such as phosphatidylserine and phosphatidylinositol-4,5-bisphosphate. This interaction resulted in the insertion of four loops (two from each of the C2 domains) into the lipid bilayer. M173, F234, V304, and I367, located on the tips of the membrane-binding loops, penetrate to a third of the lipid monolayer depth. This kind of hydrophobic-loop insertion generates a tendency for the monolayer to bend to relieve the tension created by the insertion. If syt1 contributes to spontaneous membrane curvature, the closer the membrane curvature is to that preferentially produced by syt1, the stronger the syt1 affinity for membrane binding should be. Conversely, addition of syt1 to initially flat membranes should induce a positive curvature.

The Ca2+ sensor required for fast fusion is synaptotagmin-1. The activation energy of bilayer-bilayer fusion is very high (≈40 kBT). Martens et al., (2007) found that, in response to Ca2+ binding, synaptotagmin-1 could promote SNARE-mediated fusion by inducing high positive curvature in target membranes upon C2-domain membrane insertion. Thus, synaptotagmin-1 triggers the fusion of docked vesicles by local Ca2+-dependent buckling of the plasma membrane together with the zippering of SNAREs.

Ngatchou et al. (2010) showed that the ability of synaptobrevin II (sybII) to support exocytosis is inhibited by addition of one or two residues to the sybII C terminus depending on their energy of transfer from water to the membrane interface, following a Boltzmann distribution. These results suggest that following stimulation, the SNARE complex pulls the C terminus of sybII deeper into the vesicle membrane. Ngatchou et al. (2010) proposed that this movement disrupts the vesicular membrane continuity, leading to fusion pore formation. Thus, fusion pore formation begins with molecular rearrangements at the intravesicular membrane leaflet and not between the apposed cytoplasmic leaflets.

Bulk endocytosis is a process by which nerve terminals retrieve large amounts of synaptic vesicle membrane during periods of strong stimulatory intensity. The process is rapidly activated and is most probably calcium dependent in a similar manner to synaptic vesicle exocytosis (Clayton et al., 2007). However the relationships of these two processes to each other are not well defined.

Shi et al. (Shi et al., 2012) used lipid bilayer nanodiscs as fusion partners; their rigid protein framework prevents dilation and reveals properties of the fusion pore induced by SNARE. They found that although only one SNARE per nanodisc is required for maximal rates of bilayer fusion, efficient release of content on the physiologically relevant time scale of synaptic transmission required three or more SNARE complexes (SNAREpins) and the native transmembrane domain of vesicle-associated membrane protein 2 (VAMP2). They suggested that several SNAREpins simultaneously zippering their SNARE transmembrane helices within the freshly fused bilayers provide a radial force that prevents the nascent pore from resealing during synchronous neurotransmitter release. VAMP2 is involved in the targeting and/or fusion of transport vesicles to their target membrane and also modulates the gating characteristics of the delayed rectifier voltage-dependent potassium channel KCNB1. The intracellular periodontal pathogen, P. gingivalis, exploits a recycling pathway involving VAMP2 to exit from infected cells (Takeuchi et al. 2016).

SNARE proteins (1.F.1) and fusogenic viral membrane proteins (1.G.1) represent the major classes of integral membrane proteins that mediate fusion of eukaryotic lipid bilayers. Although both subclasses have different primary structures, they share a number of basic architectural features. The fusogenic function of representative fusion proteins is influenced by the primary structure of the single transmembrane domain (TMD) and the region linking it to the soluble assembly domains. Neumann and Langosch (2011) demonstrated conserved overall and/or site-specific enrichment of β-branched residues and Gly within the TMDs, underrepresentation of Gly and Pro in regions flanking the TMD N-terminus, and overrepresentation of the same residue types in C-terminal flanks of SNAREs and viral fusion proteins. The basic Lys and Arg residues are enriched within SNARE N-terminal flanking regions. These observations suggest evolutionary conservation of key structural features of fusion proteins. Ca2+-triggered release of neurotransmitters and hormones depends on soluble N-ethylmaleimide- sensitive factor attachment protein receptors (SNAREs) to drive the fusion of the vesicle and plasma membranes. The formation of the SNARE complex by the vesicle SNARE synaptobrevin 2 (syb2) and the two plasma membrane SNAREs syntaxin (syx) and SNAP-25 draws the two membranes together, but the events that follow membrane juxtaposition. The SNAREs syx and syb2 have TMSs that exert force on the lipid bilayers. The TMD of syx influences fusion pore flux in a manner that suggests it lines the nascent fusion pore through the plasma membrane. The TMS of syb2 traverses the vesicle membrane and is the most likely partner to syx in completing a proteinaceous fusion pore through the vesicle membrane (Chang et al. 2015). The syb2 TMS is involved in fusion pore formation during catecholamine exocytosis in mouse chromaffin cells. Fusion pore flux was sensitive to the size and charge of TMS residues near the N terminus; fusion pore conductance was altered by substitutions at these sites. Unlike syx, the syb2 residues that influence fusion pore permeation fell along two alpha-helical faces of its TMD, rather than one. Thus, the syb2 TMS is important in nascent fusion pores, but in a very different structural arrangement from that of the syx TMS.

The initial, nanometer-sized connection between the plasma membrane and a hormone- or neurotransmitter-filled vesicle -the fusion pore- can flicker open and closed repeatedly before dilating or resealing irreversibly. Single flickering pores connect v-SNARE (232 aas, 1 C-terminal TMS)-reconstituted nanodiscs to cells ectopically expressing cognate, 'flipped' t-SNAREs (513 aas, 1 C-terminal TMS). Conductance through single, voltage-clamped fusion pores directly reported sub-millisecond pore dynamics. Pore currents fluctuated, transiently returned to baseline multiple times, and disappeared ~6 s after initial opening, as if the fusion pore fluctuated in size, flickered, and resealed. Interactions between v- and t-SNARE transmembrane domains (TMDs) promote, but are not essential for pore nucleation. TMD modifications designed to disrupt v- and t-SNARE TMD zippering prolonged pore lifetimes dramatically (Wu et al. 2016).

Conformational flexibility of the single C-terminal synaptobrevin-2 TMS is essential for efficient Ca2+-triggered exocytosis and actively promotes membrane fusion as well as fusion pore expansion. Introduction of helix-stabilizing leucine residues within the TMS region spanning the vesicle's outer leaflet strongly impairs exocytosis and decelerates fusion pore dilation, but increasing the number of helix-destabilizing, ss-branched valine or isoleucine residues within the TMS restores normal secretion while accelerating fusion pore expansion beyond the rate found for the wild type protein. Thus, the synaptobrevin-2 TMS catalyzes the fusion process by its structural flexibility, actively setting the pace of fusion pore expansion (Dhara et al. 2016).

Through atomistic molecular dynamics simulations, transient pore formation, induced by close contact of two apposed bilayers occurs (Bu et al. 2016). Close contacts give rise to a high local transmembrane voltage that induces transient pore formation. Through simulations on two apposed bilayers fixed at a series of given distances, the process in which two bilayers approaching to each other under the pulling force from fusion proteins for membrane fusion was mimicked. Close contact induced fusion pore formation. Bu et al. 2016 showed that the transmembrane voltage increases with the decrease of the distance between the bilayers, and below a critical distance, depending on the lipid composition, the local transmembrane voltage can be sufficiently high to induce formation of transient pores. The size of these pores is approximately 1~2 nm in diameter, which is large enough to allow passing of neurotransmitters. Resealing of the membrane pores, resulting from the neutralization of the transmembrane voltage by ions through the pores, was then observed. The membrane tension can either prolong the lifetime of transient pores or cause them to dilate for full collapse.

Membrane composition and protein-lipid interactions influence the likelihood of the nascent fusion pore forming. Hastoy et al. 2017 related these factors to the hypothesis that fusion pore expansion is affected in type-2 diabetes via changes in disease-related gene transcription and alterations in the circulating lipid profile. Zipping of SNARE complexes pulls the polar C-terminal residues of the synaptobrevin 2 and syntaxin 1A transmembrane domains to form a hydrophilic core between the two distal leaflets, inducing fusion pore formation. Restricted SNARE mobility is required for rapid fusion pore formation, but removal of the restriction is required for fusion pore expansion (Sharma and Lindau 2018).

Membrane fusion requires tethers, SNAREs of R, Qa, Qb, and Qc families, and chaperones of the SM, Sec17/SNAP, and Sec18/NSF families. SNAREs have N-domains, SNARE domains that zipper into 4-helical RQaQbQc coiled coils, a short juxtamembrane (Jx) domain, and (often) a C-terminal transmembrane anchor. Orr et al. 2022 reconstituted fusion with purified components from yeast vacuoles (TC# 1.F.1.1.2), where the HOPS protein combines tethering and SM functions. The vacuolar Rab, lipids, and R-SNARE activate HOPS to bind Q-SNAREs and catalyze trans-SNARE associations. With SNAREs initially disassembled, as they are on the organelle, R- and Qa-SNAREs require their physiological juxtamembrane (Jx) regions for fusion. Swap of the Jx domain between the R- and Qa-SNAREs blocks fusion after SNARE association in trans. This block is bypassed by either Sec17, which drives fusion without requiring complete SNARE zippering, or transmembrane-anchored Qb-SNARE in complex with Qa. The abundance of the trans-SNARE complex is not the sole fusion determinant, as it is unaltered by Sec17, Jx swap, or the Qb-transmembrane anchor. The sensitivity of fusion to Jx swap in the absence of a Qb transmembrane anchor is inherent to the SNAREs, because it remains when a synthetic tether replaces HOPS (Orr et al. 2022).

The transport reaction catalyzed in response to fusion pore opening is:

neurotransmitter (intravesicular) → neurotransmitter (extracellular)